Reaction: H2O + Crotonoyl-CoA <-> Coenzyme A + 2-Butenoate (SABIO-RK)
MetaNetX Reaction: MNXR133890

Arthrobacter sp.: 4-hydroxybenzoyl-CoA thioesterase (EC 3.1.2.23), fcbC (Q04416). Source: Characterization of the 4-hydroxybenzoyl-coenzyme A thioesterase from Arthrobacter sp. strain SU (PMID 12732540).
  - H2O + Crotonoyl-CoA => Coenzyme A + 2-Butenoate; rate law Michaelis-Menten; recombinant; pH 7.5, 25 °C; kcat 0.075 ± 0.001 s^-1, Km(Crotonoyl-CoA) 0.00081 ± 3e-05 M, kcat/Km(Crotonoyl-CoA) 92 M^-1 s^-1
Homo sapiens: Thiolester hydrolases (EC 3.1.2), ACOT13 (Q9NPJ3). Source: Crystal structure of human thioesterase superfamily member 2 (PMID 16934754).
  - H2O + Crotonoyl-CoA => Coenzyme A + 2-Butenoate; tissue brain; rate law Michaelis-Menten; recombinant; pH 7.5, 25 °C; Km(Crotonoyl-CoA) 0.00018 ± 1e-05 M, kcat 0.0076 ± 0.0002 s^-1, kcat/Km(Crotonoyl-CoA) 470 M^-1 s^-1, concentration(Crotonoyl-CoA) 8e-06 M
Homo sapiens: acyl-CoA hydrolase (EC 3.1.2.20), ACOT13 (Q9NPJ3). Source: The mechanisms of human hotdog-fold thioesterase 2 (hTHEM2) substrate recognition and catalysis illuminated by a structure and function based analysis (PMID 19170545).
  - H2O + Crotonoyl-CoA => 2-Butenoate + Coenzyme A; rate law Michaelis-Menten; recombinant; pH 7.5, 25 °C; kcat/Km(Crotonoyl-CoA) 64 M^-1 s^-1, kcat 0.014 ± 0.005 s^-1, Km(Crotonoyl-CoA) 0.00022 ± 3e-05 M
  - H2O + Crotonoyl-CoA => 2-Butenoate + Coenzyme A; rate law Michaelis-Menten; recombinant; pH 7.5, 25 °C; Km(Crotonoyl-CoA) 0.00018 ± 1e-05 M, kcat/Km(Crotonoyl-CoA) 470 M^-1 s^-1, kcat 0.0076 ± 0.0002 s^-1
Mycobacterium tuberculosis: 2-isopropylmalate synthase (EC 2.3.3.13), leuA (P9WQB3). Source: Kinetic and chemical mechanism of alpha-isopropylmalate synthase from Mycobacterium tuberculosis (PMID 16846242).
  - Crotonoyl-CoA + H2O => Coenzyme A + 2-Butenoate; rate law Michaelis-Menten; recombinant; pH 7.4, 25 °C; kcat 0.05 ± 0.002 s^-1, Km(Crotonoyl-CoA) 5e-05 ± 3e-06 M, kcat/Km(Crotonoyl-CoA) 940 ± 72 M^-1 s^-1, concentration(unknown compound) 2e-08 M
  - H2O + Crotonoyl-CoA => 2-Butenoate + Coenzyme A; rate law Michaelis-Menten; recombinant; pH 7.4, 25 °C; concentration(unknown compound) 2e-08 M, Km(Crotonoyl-CoA) 9.5e-05 ± 1.5e-05 M, kcat 0.04 ± 0.002 s^-1, kcat/Km(Crotonoyl-CoA) 400 ± 70 M^-1 s^-1